MNXR203797: reaction in the MetaNetX namespace

Reaction: [thioredoxin]-dithiol + thiosulfate = [thioredoxin]-disulfide + hydrogen sulfide + sulfite
Not balanced or not checked.

The same reaction in each source database:
- Rhea 83859: thiosulfate + [thioredoxin]-dithiol = [thioredoxin]-disulfide + hydrogen sulfide + sulfite + 2 H(+)
